epoxomicin biosynthetic gene cluster from Goodfellowiella coeruleoviolacea (MIBiG BGC0000346)

Organism: Goodfellowiella coeruleoviolacea (NCBI taxon 334858)
Biosynthetic class: NRPS, Type I (thioesterases epxE); PKS, Type I
Locus: KF647219.1. Evidence linking the locus to the compound: Heterologous expression
Annotation: completeness complete, quality questionable.

Compounds
epoxomicin: C28H50N4O7, 554.3679 Da; SMILES CC[C@H](C)[C@@H](C(=O)N[C@@H]([C@@H](C)O)C(=O)N[C@@H](CC(C)C)C(=O)[C@]1(CO1)C)NC(=O)[C@H]([C@@H](C)CC)N(C)C(=O)C; bioactivity: cytotoxic, inhibitor; database ids pubchem:11226684, pubchem:9915668

Genes, in cluster order
AHB38501.1 (533 aa, - strand): FAD-dependent oxidoreductase. predicted role: biosynthetic, additional
epxA (AHB38494.1; 221 aa, + strand): TetR-like transcriptional regulator. predicted role: regulatory
epxB (AHB38495.1; 537 aa, - strand): FAD-dependent oxidoreductase. predicted role: biosynthetic, additional
epxC (AHB38496.1; 425 aa, + strand): cytochrome P450. predicted role: biosynthetic, additional; domains p450
epxD (AHB38497.1; 5097 aa, + strand): non-ribosomal peptide synthetase. predicted role: biosynthetic; domain order Condensation_Starter - AMP-binding - nMT - PCP - Condensation_LCL - AMP-binding - PCP - Condensation_LCL - AMP-binding - PCP - Condensation_LCL - AMP-binding - PCP
epxE (AHB38498.1; 2000 aa, + strand): polyketide synthase. predicted role: biosynthetic; domain order PKS_KS(Hybrid-KS) - PKS_AT - cMT - PCP - Thioesterase
epxF (AHB38499.1; 563 aa, + strand): acyl-CoA dehydrogenase. predicted role: biosynthetic, additional; domains Acyl-CoA_dh_N, Acyl-CoA_dh_M, Acyl-CoA_dh_1
AHB38500.1 (149 aa, - strand): MarR-like transcriptional regulator. predicted role: regulatory

Assembly line
Module 1 on epxD (NRPS type1): condensation (Starter) - adenylation selecting isoleucine [Sequence-based prediction] - methyltransferase
Module 2 on epxD (NRPS type1): condensation (LCL) - adenylation selecting isoleucine [Sequence-based prediction]
Module 3 on epxD (NRPS type1): condensation (LCL) - adenylation selecting threonine [Sequence-based prediction]
Module 4 on epxD (NRPS type1): condensation (LCL) - adenylation selecting leucine
Module 5 on epxE (PKS modular): ketosynthase - acyltransferase - methyltransferase - ACP

References: PMID 24168704, PMID 1468981, PMID 10465562, PMID 10468620